Pathway figure: EPA-induce anti- cancer signaling in PC3 cells
Paper: Contribution of Pyk2 pathway and reactive oxygen species (ROS) to the anti-cancer effects of eicosapentaenoic acid (EPA) in PC3 prostate cancer cells. Keiichi Oono, et al. Lipids Health Dis. 2020;19:15. PMC6993438, F10
Candidate Homo sapiens genes, from OCR of the figure and alias matching: PTK2, PTK2B, SRC, MAPK3, MAPK1
